One subsystem of Canto-Encalada2022-FBA of simultaneous degradation of ammonia and pollutants (BioModels BIOMD0000001061), a genome-scale metabolic model of Nitrosomonas europaea: 20 reactions and 30 genes.
The model assigns no subsystems; reactions are grouped by the KEGG pathway of their KEGG reaction, so a group may be only a fragment of its pathway.

reaction | equation | compartment | EC | gene rule | PMID
Aspartate kinase | L-Aspartate + ATP <-> 4-Phospho-L-aspartate + ADP | cytosol | 2.7.2.4 | ALW85_RS11130 | -
Aspartate-semialdehyde dehydrogenase | L-Aspartate 4-semialdehyde + NADP+ + Phosphate <-> 4-Phospho-L-aspartate + H+ + NADPH | cytosol | 1.2.1.11 | ALW85_RS03600 | -
Homoserine dehydrogenase (NADPH) | L-Homoserine + NADP+ <-> L-Aspartate 4-semialdehyde + H+ + NADPH | cytosol | 1.1.1.3 | ALW85_RS12350 | -
Homoserine kinase | ATP + L-Homoserine -> ADP + H+ + O-Phospho-L-homoserine | cytosol | 2.7.1.39 | ALW85_RS07695 | -
Threonine synthase | H2O + O-Phospho-L-homoserine -> Phosphate + L-Threonine | cytosol | 4.2.3.1 | ALW85_RS12355 | -
Threonine aldolase | L-Threonine <-> Acetaldehyde + Glycine | cytosol | 4.1.2.48, 4.1.2.5 | ALW85_RS12300 or ALW85_RS12335 | -
Glycine-cleavage complex | Glycine + H+ + Lipoylprotein -> S Aminomethyldihydrolipoylprotein + CO2 | cytosol | 1.4.4.2 | ALW85_RS03200 and ALW85_RS03205 | -
Glycine cleavage complex | S Aminomethyldihydrolipoylprotein + 5,6,7,8-Tetrahydrofolate -> Dihydrolipolprotein + 5,10-Methylenetetrahydrofolate + Ammonium | cytosol | 2.1.2.10 | ALW85_RS03200 and ALW85_RS03205 | -
Glycine-cleavage complex | Dihydrolipolprotein + NAD+ -> H+ + Lipoylprotein + NADH | cytosol | 1.8.1.4 | ALW85_RS03200 and ALW85_RS03205 | -
Glycine hydroxymethyltransferase, reversible | L-Serine + 5,6,7,8-Tetrahydrofolate <-> Glycine + H2O + 5,10-Methylenetetrahydrofolate | cytosol | 2.1.2.1 | ALW85_RS07500 | -
L-threonine deaminase | L-Threonine -> 2-Oxobutanoate + Ammonium | cytosol | 4.3.1.19 | ALW85_RS03660 | -
Phosphoglycerate mutase | D-Glycerate 2-phosphate <-> 3-Phospho-D-glycerate | cytosol | 5.4.2.1, 5.4.2.11, 5.4.2.12 | ALW85_RS00925 or ALW85_RS09275 | -
Phosphoglycerate dehydrogenase | 3-Phospho-D-glycerate + NAD+ -> 3-Phosphohydroxypyruvate + H+ + NADH | cytosol | 1.1.1.95 | ALW85_RS01765 or ALW85_RS08790 | -
Phosphoserine transaminase | 3-Phosphohydroxypyruvate + L-Glutamate -> 2-Oxoglutarate + O-Phospho-L-serine | cytosol | 2.6.1.52 | ALW85_RS01760 | -
Phosphoserine phosphatase (L-serine) | H2O + O-Phospho-L-serine -> Phosphate + L-Serine | cytosol | 3.1.3.3 | ALW85_RS02320 or ALW85_RS00535 | -
Cystathionine beta synthase | L-Homocysteine + L-Serine -> L-Cystathionine + H2O | cytosol | 4.2.1.22 | ALW85_RS07550 | -
Cystathionine g lyase | L-Cystathionine + H2O -> 2-Oxobutanoate + L-Cysteine + Ammonium | cytosol | 4.4.1.1 | ALW85_RS03655 | -
L-serine deaminase | L-Serine -> Ammonium + Pyruvate | cytosol | 4.3.1.15, 4.3.1.17, 4.3.1.19 | ALW85_RS02015 or ALW85_RS03660 | -
Tryptophan synthase (indoleglycerol phosphate) | C'-(3-Indolyl)-glycerol 3-phosphate + L-Serine -> Glyceraldehyde 3-phosphate + H2O + L-Tryptophan | cytosol | 4.2.1.20 | ALW85_RS03620 and ALW85_RS03625 | -
rxn14010 | O2 [periplasm] + 2 H+ [cytosol] + Ubiquinol-8 [cytosol] + Ammonium [periplasm] -> H2O [periplasm] + Ubiquinone-8 [cytosol] + 3 H+ [periplasm] + Hydroxylamine [periplasm] | several | 1.4.3.21, 1.4.3.4, 1.4.3.6 | ALW85_RS04935 and ALW85_RS04940 and ALW85_RS04945 and ALW85_RS07390 and ALW85_RS10745 and ALW85_RS10750 and ALW85_RS10755 | -

Genes: ALW85_RS03600, ALW85_RS11130, ALW85_RS03655, ALW85_RS07550, ALW85_RS03200, ALW85_RS03205, ALW85_RS07500, ALW85_RS12350, ALW85_RS07695, ALW85_RS01765, ALW85_RS08790, ALW85_RS00925, ALW85_RS09275, ALW85_RS01760, ALW85_RS02320, ALW85_RS00535, ALW85_RS02015, ALW85_RS03660, ALW85_RS12300, ALW85_RS12335, ALW85_RS12355, ALW85_RS03620, ALW85_RS03625, ALW85_RS04935, ALW85_RS04940, ALW85_RS04945, ALW85_RS07390, ALW85_RS10745, ALW85_RS10750, ALW85_RS10755

Subsystem: Glycine, serine and threonine metabolism